MNXR184675: reaction in the MetaNetX namespace

Reaction: diphosphate (MNXM11) + H(+) (MNXM1) + AMP (MNXM728294) + N5-2,4-diaminobutanoate-N1-citryl-N3-decanoyl-N3-hydroxy-1,3-diaminopropane (MNXM818903) = ATP (MNXM3) + N1-citryl-N3-decanoyl-N3-hydroxy-1,3-diaminopropane (MNXM818904) + L-2,4-diaminobutanoate (MNXM840)
Mass and charge balanced.
Compounds:
- diphosphate (MNXM11; chebi:33019), HO7P2, charge -3, SMILES [H]OP(=O)([O-])OP(=O)([O-])[O-]
- H(+) (MNXM1; mnx:PROTON), H, charge 1, SMILES [H+]
- AMP (MNXM728294; chebi:456215), C10H12N5O7P, charge -2, SMILES NC1=NC=NC2=C1N=CN2[C@@H]1O[C@H](COP(=O)([O-])[O-])[C@@H](O)[C@H]1O
- N5-2,4-diaminobutanoate-N1-citryl-N3-decanoyl-N3-hydroxy-1,3-diaminopropane (MNXM818903; metacycM:CPD-21011), C23H41N4O9, charge -1, SMILES CCCCCCCCCC(=O)N(O)CCCNC(=O)CC(O)(CC(=O)NCCC([NH3+])C(=O)[O-])C(=O)[O-]
- ATP (MNXM3; chebi:30616), C10H12N5O13P3, charge -4, SMILES NC1=NC=NC2=C1N=CN2[C@@H]1O[C@H](COP(=O)([O-])OP(=O)([O-])OP(=O)([O-])[O-])[C@@H](O)[C@H]1O
- N1-citryl-N3-decanoyl-N3-hydroxy-1,3-diaminopropane (MNXM818904; metacycM:CPD-21012), C19H32N2O8, charge -2, SMILES CCCCCCCCCC(=O)N(O)CCCNC(=O)CC(O)(CC(=O)[O-])C(=O)[O-]
- L-2,4-diaminobutanoate (MNXM840; chebi:58761), C4H11N2O2, charge 1, SMILES [NH3+]CC[C@H]([NH3+])C(=O)[O-]
EC numbers: 6.3.2

The same reaction in each source database:
- MetaCyc RXN-19506: L-2,4-diaminobutanoate + N1-citryl-N3-decanoyl-N3-hydroxy-1,3-diaminopropane + ATP => N5-2,4-diaminobutanoate-N1-citryl-N3-decanoyl-N3-hydroxy-1,3-diaminopropane + AMP + diphosphate + H+
- ModelSEED rxn42563: ATP + L-2,4-Diaminobutyrate + N1-citryl-N3-decanoyl-N3-hydroxy-1,3-diaminopropane = PPi + AMP + 2 H+ + N5-2,4-diaminobutanoate-N1-citryl-N3-decanoyl-N3-hydroxy-1,3-diaminopropane
